Organism: Rattus norvegicus
Source: CORUM 5.0

Subunits:
- Cacng2
- Cacng3
- Cacng4
- Cnih2
- Cnih3
- Frrs1l
- Gria1
- Gria2
- Gria3
- Gria4
- Gsg1l
- Nrn1
- Olfm1
- Olfm2
- Olfm3
- Prrt1
- Vwc2

Complex: AMPA receptor complex (anti-GluA2-a)